Signalling family: MSTN signalling
Organism: Homo sapiens
Source: CellChatDB v2

Ligand -> receptor pairs (+ joins subunits):
- MSTN -> TGFBR1+ACVR2B (secreted signaling; KEGG: hsa04060)
- MSTN -> ACVR1B+ACVR2B (secreted signaling; KEGG: hsa04060)
- MSTN -> ACVR1B+ACVR2A (secreted signaling; KEGG: hsa04060)
- MSTN -> TGFBR1+ACVR2A (secreted signaling; KEGG: hsa04060)

Ligand-side genes: MSTN (Growth/differentiation factor 8)
Receptor genes: ACVR1B (Activin receptor type-1B); ACVR2A (Activin receptor type-2A); ACVR2B (Activin receptor type-2B); TGFBR1 (TGF-beta receptor type-1)